Category: Melanoma cells (part 2 of 2)
Organism: Homo sapiens
Source: Vesiclepedia, tissue

Members (5714):
- MKI67, MLANA, MLEC, MLKL, MLLT11, MMAA, MMAB, MME, MMGT1, MMP1, MMP11, MMP13, MMP14, MMP15, MMP19, MMP2, MMP28, MMP7, MMS19, MOB1A, MOB3A, MOB4, MOCS2, MOG, MOGS, MON2, MORC3, MOV10, MOXD1, MPC2, MPDU1, MPG, MPHOSPH6, MPI, MPO, MPP1, MPP7, MPRIP, MPST, MPV17, MPZ, MPZL1, MPZL2, MRAS, MRC2, MRE11, MREG, MRGPRF, MRI1, MROH1
- MROH2B, MRPL10, MRPL11, MRPL12, MRPL13, MRPL14, MRPL15, MRPL17, MRPL19, MRPL2, MRPL20, MRPL21, MRPL22, MRPL27, MRPL28, MRPL30, MRPL37, MRPL39, MRPL4, MRPL40, MRPL41, MRPL43, MRPL44, MRPL45, MRPL46, MRPL48, MRPL49, MRPL50, MRPL53, MRPL57, MRPL58, MRPL9, MRPS11, MRPS14, MRPS15, MRPS16, MRPS17, MRPS18B, MRPS2, MRPS21, MRPS22, MRPS23, MRPS24, MRPS27, MRPS28, MRPS30, MRPS33, MRPS34, MRPS35, MRPS5
- MRPS6, MRPS7, MRPS9, MRRF, MRTO4, MSH2, MSH3, MSH6, MSI2, MSLN, MSMO1, MSMP, MSN, MSRA, MST1R, MT-ATP6, MT-CO2, MT-ND1, MT-ND4, MT-ND5, MTA1, MTA2, MTAP, MTCH2, MTDH, MTHFD1, MTHFD1L, MTHFD2, MTHFR, MTHFS, MTM1, MTMR8, MTOR, MTPN, MTR, MTREX, MTX1, MTX2, MUC1, MUC13, MUC16, MUC4, MUC5AC, MUC5B, MVB12A, MVB12B, MVD, MVK, MVP, MX1
- MX2, MXRA5, MXRA7, MXRA8, MYADM, MYBBP1A, MYCBP, MYCBP2, MYDGF, MYG1, MYH10, MYH11, MYH9, MYL10, MYL12A, MYL2, MYL3, MYL4, MYL6, MYL6B, MYL9, MYO10, MYO15B, MYO18A, MYO1A, MYO1B, MYO1C, MYO1D, MYO1E, MYO1F, MYO1G, MYO5A, MYO5C, MYO9B, MYOCD, MYOF, MYOM1, MYORG, MYOZ2, MYZAP, MZB1, MZT2A, NAA10, NAA15, NAA16, NAA25, NAA38, NAA40, NAA50, NAA60
- NAALADL1, NACA, NADK, NADK2, NADSYN1, NAE1, NAGA, NAGK, NAGLU, NAMPT, NANP, NANS, NAP1L1, NAP1L4, NAPA, NAPEPLD, NAPG, NAPRT, NARS1, NASP, NAT10, NAT2, NAXD, NAXE, NBEA, NBEAL2, NBPF3, NCAM2, NCAPD2, NCAPD3, NCAPG, NCAPH, NCBP1, NCBP2, NCCRP1, NCDN, NCEH1, NCF1, NCK1, NCK2, NCKAP1, NCKAP1L, NCL, NCLN, NCOA5, NCR3LG1, NCS1, NCSTN, NDE1, NDFIP1
- NDFIP2, NDNF, NDRG1, NDRG2, NDRG3, NDRG4, NDUFA10, NDUFA11, NDUFA13, NDUFA4, NDUFA5, NDUFA6, NDUFA7, NDUFA8, NDUFA9, NDUFAB1, NDUFAF2, NDUFAF4, NDUFB1, NDUFB11, NDUFB3, NDUFB4, NDUFB5, NDUFB6, NDUFB7, NDUFB8, NDUFB9, NDUFC2, NDUFS1, NDUFS2, NDUFS3, NDUFS4, NDUFS5, NDUFS6, NDUFS7, NDUFS8, NDUFV1, NDUFV2, NEB, NECTIN1, NECTIN2, NECTIN3, NECTIN4, NEDD1, NEDD4, NEDD4L, NEDD8, NEFL, NEFM, NEGR1
- NEK6, NEK9, NELFB, NELFCD, NELL2, NENF, NEO1, NEU1, NEU3, NEXN, NF1, NF2, NFKB2, NFYC, NGDN, NGFR, NGLY1, NHERF1, NHERF2, NHLRC2, NHLRC3, NHP2, NHSL1, NHSL3, NIBAN1, NIBAN2, NID1, NID2, NIF3L1, NIFK, NINJ1, NIP7, NIPSNAP1, NIPSNAP2, NIPSNAP3A, NIT1, NIT2, NKD1, NKRF, NLE1, NLGN1, NLGN4X, NLN, NLRP1, NLRP2, NLRX1, NME1, NME2, NME2P1, NME4
- NMES1, NMRAL1, NMT1, NMT2, NMU, NNMT, NNT, NOB1, NOC2L, NOC3L, NOC4L, NOL11, NOL3, NOL6, NOLC1, NOM1, NOMO1, NOMO3, NONO, NOP10, NOP16, NOP2, NOP56, NOP58, NOSIP, NOSTRIN, NOTCH1, NOTCH2, NOTCH3, NOTUM, NPC1, NPC2, NPDC1, NPEPPS, NPM1, NPM3, NPNT, NPR1, NPR2, NPTN, NPTX1, NPTX2, NPW, NPY1R, NQO1, NQO2, NR2C2AP, NR3C1, NRAC, NRAS
- NRBF2, NRBP1, NRDC, NRN1, NRP1, NRP2, NSDHL, NSF, NSMCE1, NSMCE2, NSUN2, NSUN5, NSUN6, NT5C, NT5C2, NT5C3A, NT5DC1, NT5DC3, NT5E, NTMT1, NTN1, NTN4, NTPCR, NTS, NTSR1, NUBP2, NUCB1, NUCB2, NUDC, NUDCD1, NUDCD2, NUDT1, NUDT12, NUDT15, NUDT16, NUDT16L1, NUDT2, NUDT21, NUDT3, NUDT4, NUDT5, NUDT9, NUMA1, NUP107, NUP133, NUP153, NUP155, NUP160, NUP188, NUP205
- NUP210, NUP210L, NUP214, NUP35, NUP37, NUP43, NUP50, NUP54, NUP62, NUP85, NUP88, NUP93, NUP98, NUTF2, NXF1, NXN, OAF, OARD1, OAS1, OAS2, OAS3, OAT, OCA2, OCC1, OCIAD1, OCIAD2, OCLN, ODR4, OGA, OGDH, OGFOD1, OGT, OLA1, OLFM1, OLFM2, OLFM4, OLFML2A, OLFML2B, OLFML3, OLR1, OPA1, OPA3, OPLAH, OPTN, OR10A5, OR2K2, OR3A3, OR51F2, OR52B4, OR5B3
- OR5P3, OR6C74, ORAI1, ORMDL1, ORMDL3, OSBP, OSBPL11, OSBPL3, OSBPL8, OSBPL9, OSCP1, OSGEP, OSM, OSMR, OSTC, OSTM1, OTUB1, OTUB2, OTUD5, OTUD6B, OTUD7B, OTULIN, OVCA2, OXCT1, OXSR1, OXTR, P2RX7, P2RY2, P2RY4, P2RY8, P3H1, P3H2, P4HA1, P4HA2, P4HB, PA2G4, PAAF1, PABPC1, PABPC3, PABPC4, PABPN1, PACC1, PACSIN1, PACSIN2, PACSIN3, PADI2, PADI3, PAF1, PAFAH1B1, PAFAH1B2
- PAFAH1B3, PAFAH2, PAG1, PAH, PAICS, PAIP1, PAK1, PAK2, PAK4, PALD1, PALLD, PALM, PALS1, PALS2, PAM, PAM16, PANK4, PANX1, PAPLN, PAPOLB, PAPPA, PAPSS1, PAPSS2, PARD3, PARK7, PARP1, PARP12, PARP14, PARP4, PARP9, PARVA, PARVB, PARVG, PATJ, PATL1, PAWR, PAXX, PBDC1, PBK, PBLD, PBOV1, PBX4, PBXIP1, PC, PCBD1, PCBP1, PCBP2, PCBP3, PCDH1, PCDH12
- PCDH18, PCDHB16, PCDHGC3, PCID2, PCK2, PCLO, PCM1, PCMT1, PCNA, PCNP, PCNX3, PCOLCE, PCOLCE2, PCSK1, PCSK1N, PCSK2, PCSK5, PCSK6, PCSK9, PCTP, PCYOX1, PCYOX1L, PCYT2, PDAP1, PDCD10, PDCD11, PDCD2L, PDCD4, PDCD5, PDCD6, PDCD6IP, PDCD7, PDCL3, PDE12, PDE1A, PDE1C, PDE3B, PDE5A, PDE6C, PDE6D, PDE8B, PDGFC, PDGFD, PDGFRA, PDGFRB, PDHA1, PDHB, PDHX, PDIA3, PDIA4
- PDIA5, PDIA6, PDK3, PDLIM1, PDLIM2, PDLIM4, PDLIM5, PDLIM7, PDP1, PDRG1, PDS5A, PDXK, PDZD11, PDZD2, PDZK1, PDZK1IP1, PEA15, PEBP1, PECAM1, PEF1, PEG10, PELI1, PELI2, PELP1, PEPD, PES1, PEX11B, PEX14, PEX16, PFAS, PFDN1, PFDN2, PFDN4, PFDN5, PFDN6, PFKFB2, PFKFB3, PFKL, PFKM, PFKP, PFN1, PFN2, PGAM1, PGAM4, PGAM5, PGAP6, PGBD5, PGD, PGK1, PGK2
- PGLS, PGLYRP3, PGM1, PGM2, PGM2L1, PGM3, PGP, PGPEP1, PGRMC1, PGRMC2, PHACTR4, PHB1, PHB2, PHF10, PHF14, PHF5A, PHGDH, PHKA1, PHKB, PHLDA1, PHLDA2, PHLDA3, PHPT1, PHYHIPL, PI15, PI4K2A, PI4KA, PICALM, PIEZO1, PIGK, PIGP, PIGR, PIGS, PIGU, PIK3AP1, PIK3C2A, PIK3CG, PIK3R1, PIK3R2, PIK3R3, PIK3R4, PIN1, PIN4, PIP, PIP4K2A, PIP4K2B, PIP4K2C, PIP4P1, PIP4P2, PIP5K1A
- PIP5K1B, PIP5K1C, PIPOX, PIPSL, PIR, PITHD1, PITPNA, PITPNB, PKLR, PKM, PKN1, PKN2, PKP1, PKP2, PKP3, PKP4, PLA2G2A, PLA2G2D, PLA2G4A, PLAA, PLAAT3, PLAC8, PLAT, PLAU, PLAUR, PLBD1, PLBD2, PLCB1, PLCB3, PLCD1, PLCD3, PLCG1, PLCG2, PLCL1, PLD1, PLD2, PLD3, PLD5, PLEC, PLEK, PLEK2, PLEKHA4, PLEKHB2, PLEKHF1, PLEKHF2, PLEKHO2, PLEKHS1, PLG, PLGRKT, PLIN2
- PLIN3, PLK1, PLOD1, PLOD2, PLOD3, PLP1, PLP2, PLPBP, PLPP1, PLPP2, PLPP3, PLRG1, PLS1, PLS3, PLSCR1, PLSCR3, PLTP, PLXNA1, PLXNA2, PLXNA4, PLXNB1, PLXNB2, PLXNB3, PLXNC1, PLXND1, PM20D2, PMEL, PML, PMM2, PMPCA, PMPCB, PMVK, PNMA2, PNN, PNO1, PNP, PNPO, PNPT1, PNRC1, POF1B, POFUT1, POGLUT1, POGLUT3, POLD1, POLD2, POLDIP2, POLE, POLE3, POLE4, POLR1A
- POLR1B, POLR1C, POLR2A, POLR2B, POLR2C, POLR2E, POLR2H, POLR2I, POLR2J, POLR2L, POLR3A, POLR3B, POLR3C, POLR3H, POMP, POR, POSTN, POTEE, PPA1, PPA2, PPAT, PPCS, PPFIA1, PPFIBP1, PPFIBP2, PPIA, PPIB, PPIC, PPID, PPIE, PPIF, PPIH, PPIL1, PPIL2, PPIL3, PPIL4, PPL, PPM1B, PPM1F, PPM1G, PPME1, PPOX, PPP1CA, PPP1CB, PPP1CC, PPP1R12A, PPP1R13L, PPP1R14A, PPP1R14B, PPP1R16A
- PPP1R16B, PPP1R18, PPP1R1B, PPP1R2B, PPP1R7, PPP1R8, PPP2CA, PPP2CB, PPP2R1A, PPP2R1B, PPP2R2A, PPP2R5A, PPP2R5C, PPP2R5D, PPP2R5E, PPP3CA, PPP3R1, PPP4C, PPP4R2, PPP5C, PPP6C, PPP6R1, PPT1, PRAF2, PRC1, PRCP, PRDX1, PRDX2, PRDX3, PRDX4, PRDX5, PRDX6, PREB, PRELP, PREP, PREX1, PREX2, PRF1, PRG2, PRG4, PRICKLE2, PRIM1, PRIM2, PRKAA1, PRKACA, PRKACB, PRKACG, PRKAR1A, PRKAR1B, PRKAR2B
- PRKCA, PRKCB, PRKCD, PRKCI, PRKCSH, PRKD3, PRKDC, PRKG1, PRKRA, PRMT1, PRMT3, PRMT5, PRNP, PROCR, PROM1, PROM2, PROS1, PROSER2, PRPF19, PRPF3, PRPF31, PRPF38A, PRPF4, PRPF40A, PRPF6, PRPF8, PRPS1, PRPS2, PRPSAP1, PRPSAP2, PRR12, PRR15L, PRR7, PRRC1, PRSS2, PRSS21, PRSS23, PRSS3, PRSS35, PRSS8, PRTFDC1, PRTN3, PRUNE2, PRXL2A, PRXL2B, PSAP, PSAT1, PSCA, PSEN1, PSENEN
- PSG9, PSIP1, PSMA1, PSMA2, PSMA4, PSMA5, PSMA6, PSMA7, PSMB1, PSMB10, PSMB2, PSMB3, PSMB4, PSMB5, PSMB6, PSMB7, PSMB8, PSMB9, PSMC1, PSMC2, PSMC3, PSMC4, PSMC5, PSMC6, PSMD1, PSMD10, PSMD12, PSMD13, PSMD14, PSMD2, PSMD3, PSMD4, PSMD5, PSMD6, PSMD8, PSMD9, PSME1, PSME2, PSME3, PSME4, PSMF1, PSMG1, PSMG2, PSMG3, PSMG4, PSPC1, PSPH, PSTPIP2, PTBP1, PTBP3
- PTCD3, PTCH1, PTDSS1, PTER, PTGDR2, PTGES, PTGES2, PTGES3, PTGFRN, PTGIS, PTGR1, PTGS1, PTGS2, PTHLH, PTK2, PTK7, PTMA, PTMS, PTN, PTP4A1, PTP4A2, PTPA, PTPMT1, PTPN1, PTPN11, PTPN12, PTPN14, PTPN2, PTPN6, PTPRA, PTPRB, PTPRC, PTPRD, PTPRE, PTPRF, PTPRG, PTPRH, PTPRJ, PTPRK, PTPRM, PTPRS, PTPRU, PTPRZ1, PTRH2, PTRHD1, PTTG1IP, PTX3, PUDP, PUF60, PUM1
- PUM3, PURA, PURB, PUS1, PUS3, PUS7, PVALB, PVR, PXDN, PXDNL, PXK, PXN, PYCARD, PYCR1, PYCR2, PYCR3, PYGB, PYGL, PYGM, PYM1, QARS1, QDPR, QNG1, QPCT, QPRT, QSOX1, QSOX2, QTRT1, QTRT2, RAB10, RAB11A, RAB11B, RAB11FIP1, RAB11FIP5, RAB12, RAB13, RAB14, RAB17, RAB18, RAB1A, RAB1B, RAB20, RAB21, RAB22A, RAB24, RAB25, RAB27A, RAB27B, RAB2A, RAB2B
- RAB31, RAB32, RAB34, RAB35, RAB36, RAB38, RAB39A, RAB3A, RAB3B, RAB3C, RAB3D, RAB3GAP1, RAB3GAP2, RAB43, RAB4A, RAB4B, RAB5A, RAB5B, RAB5C, RAB6A, RAB6B, RAB6C, RAB7A, RAB7B, RAB8A, RAB8B, RAB9A, RABAC1, RABGAP1, RABGEF1, RABGGTB, RABIF, RABL6, RAC1, RAC2, RAC3, RACGAP1, RACK1, RAD21, RAD23A, RAD23B, RAD50, RAD54B, RADIL, RAE1, RAI14, RALA, RALB, RALY, RAN
- RANBP1, RANBP10, RANBP2, RANBP6, RANBP9, RANGAP1, RANGRF, RAP1A, RAP1B, RAP1GDS1, RAP2A, RAP2B, RAP2C, RAPH1, RARRES1, RARRES2, RARS1, RASA1, RASA2, RASA3, RASAL3, RBBP4, RBBP7, RBM12B, RBM14, RBM15, RBM25, RBM26, RBM27, RBM28, RBM3, RBM39, RBM42, RBM8A, RBMXL2, RBP1, RBX1, RCC1, RCC2, RCL1, RCN1, RCN2, RCOR1, RCOR3, RDH10, RDH11, RDH13, RDX, RECK, RECQL
- REEP5, REEP6, REG4, RELA, RELL1, RELT, RENBP, REP15, REPIN1, RER1, RETREG3, RETSAT, REXO2, RFC2, RFC3, RFC5, RFTN1, RFTN2, RGN, RGS10, RGS17, RGS19, RGS20, RGS4, RHAG, RHBDD2, RHBDF1, RHBDF2, RHEB, RHOA, RHOB, RHOBTB3, RHOC, RHOD, RHOF, RHOG, RHOH, RHOJ, RHOQ, RHOV, RHOXF2, RHPN2, RIC8A, RICTOR, RIDA, RIF1, RIGI, RIN1, RIOK1, RIOX2
- RIPOR1, RIT1, RLBP1, RMDN1, RMDN3, RMI2, RMND1, RNASE4, RNASEH2A, RNASEH2B, RNASEH2C, RNASET2, RND3, RNF11, RNF13, RNF130, RNF149, RNF20, RNF213, RNF40, RNF43, RNF7, RNMT, RNPEP, RNPS1, RO60, ROBO1, ROBO2, ROCK1, ROCK2, ROMO1, ROR1, ROR2, ROS1, RP2, RPA1, RPA2, RPA3, RPAP1, RPF2, RPIA, RPL10, RPL10A, RPL11, RPL12, RPL13, RPL13A, RPL14, RPL15, RPL17
- RPL18, RPL18A, RPL19, RPL21, RPL22, RPL22L1, RPL23, RPL23A, RPL24, RPL26, RPL27, RPL27A, RPL28, RPL29, RPL3, RPL30, RPL31, RPL32, RPL34, RPL35, RPL35A, RPL36, RPL36A, RPL36AL, RPL37A, RPL38, RPL4, RPL5, RPL6, RPL7, RPL7A, RPL7L1, RPL8, RPL9P8, RPLP0, RPLP0P6, RPLP1, RPLP2, RPN1, RPN2, RPP14, RPP30, RPRD1B, RPS10, RPS11, RPS12, RPS13, RPS14, RPS15, RPS15A
- RPS16, RPS17, RPS18, RPS19, RPS19BP1, RPS2, RPS20, RPS21, RPS24, RPS25, RPS27, RPS27A, RPS27L, RPS29, RPS3, RPS3A, RPS4X, RPS4Y1, RPS5, RPS6, RPS6KA1, RPS6KA3, RPS6KA5, RPS6KB1, RPS7, RPS8, RPS9, RPSA, RRAD, RRAGA, RRAGC, RRAS, RRAS2, RRBP1, RRM1, RRN3, RRP1, RRP12, RRP15, RRP1B, RRP8, RRP9, RRS1, RSF1, RSL1D1, RSL24D1, RSPH6A, RSPRY1, RSU1, RTCA
- RTF2, RTL8C, RTN1, RTN3, RTN4, RTN4RL2, RTRAF, RUFY1, RUFY3, RUNX1, RUSC1, RUVBL1, RUVBL2, S100A1, S100A10, S100A11, S100A12, S100A13, S100A14, S100A16, S100A2, S100A4, S100A6, S100A7, S100A8, S100A9, S100B, S100P, S1PR1, S1PR2, S1PR4, SAA1, SAA2, SACM1L, SAE1, SAFB2, SAMD5, SAMD9, SAMD9L, SAMHD1, SAMM50, SAP18, SAR1A, SAR1B, SARNP, SARS1, SARS2, SART3, SASH3, SBDS
- SBF1, SBNO1, SBSN, SBSPON, SCAF4, SCAI, SCAMP1, SCAMP2, SCAMP3, SCAMP4, SCARB1, SCCPDH, SCD, SCFD1, SCG2, SCG5, SCIN, SCLY, SCO1, SCP2, SCPEP1, SCRIB, SCRN1, SCYL1, SCYL2, SCYL3, SDC1, SDC2, SDC3, SDC4, SDCBP, SDCBP2, SDF2, SDF2L1, SDF4, SDHA, SDHAF2, SDHB, SDSL, SEC11A, SEC13, SEC14L1, SEC14L2, SEC16A, SEC22A, SEC22B, SEC23A, SEC23B, SEC23IP, SEC24A
- SEC24B, SEC24C, SEC24D, SEC31A, SEC61A1, SEC61G, SECTM1, SEH1L, SEL1L, SELENBP1, SELENOF, SELENOI, SELENOO, SELP, SELPLG, SEMA3A, SEMA3B, SEMA3C, SEMA3D, SEMA3F, SEMA4A, SEMA4C, SEMA4D, SEMA5A, SEMG1, SEPHS1, SEPTIN1, SEPTIN10, SEPTIN11, SEPTIN2, SEPTIN4, SEPTIN6, SEPTIN7, SEPTIN8, SEPTIN9, SERAC1, SERBP1, SERINC1, SERINC2, SERINC3, SERINC5, SERPINA1, SERPINA3, SERPINA6, SERPINB1, SERPINB12, SERPINB2, SERPINB3, SERPINB4, SERPINB5
- SERPINB6, SERPINB8, SERPINB9, SERPINC1, SERPIND1, SERPINE1, SERPINE2, SERPINF1, SERPINH1, SESTD1, SET, SETBP1, SETX, SF1, SF3A1, SF3A2, SF3B1, SF3B2, SF3B3, SF3B4, SF3B5, SFRP1, SFRP4, SFT2D1, SFT2D2, SFTPB, SFXN1, SFXN3, SGCB, SGCD, SGCE, SGPL1, SGSH, SGTA, SGTB, SH2D1A, SH2D2A, SH3BGRL, SH3BGRL2, SH3BGRL3, SH3BP4, SH3GL1, SH3GLB1, SH3KBP1, SHB, SHC1, SHCBP1, SHISA2, SHISA3, SHISA4
- SHMT1, SHMT2, SHOC2, SHPK, SHROOM2, SHROOM3, SHTN1, SI, SIAE, SIGIRR, SIGLEC1, SIGMAR1, SIL1, SIM2, SIN3A, SIPA1, SIRPA, SIRT5, SIT1, SKIC2, SKIC3, SKIC8, SKIL, SKP1, SLA2, SLC11A2, SLC12A1, SLC12A2, SLC12A4, SLC12A7, SLC12A9, SLC15A1, SLC15A4, SLC15A5, SLC16A1, SLC16A10, SLC16A3, SLC16A4, SLC16A6, SLC16A7, SLC17A5, SLC18A2, SLC19A1, SLC1A1, SLC1A3, SLC1A4, SLC1A5, SLC1A6, SLC20A1, SLC20A2
- SLC22A13, SLC22A23, SLC22A5, SLC23A2, SLC25A1, SLC25A10, SLC25A11, SLC25A12, SLC25A13, SLC25A22, SLC25A24, SLC25A3, SLC25A37, SLC25A4, SLC25A40, SLC25A5, SLC25A6, SLC26A2, SLC26A6, SLC27A3, SLC29A1, SLC29A2, SLC2A1, SLC2A12, SLC2A3, SLC2A5, SLC2A6, SLC30A1, SLC30A7, SLC31A1, SLC33A1, SLC34A2, SLC35B2, SLC35E1, SLC35F2, SLC35F5, SLC35F6, SLC37A2, SLC38A1, SLC38A2, SLC38A3, SLC38A4, SLC38A5, SLC38A9, SLC39A1, SLC39A10, SLC39A11, SLC39A14, SLC39A3, SLC39A4
- SLC39A6, SLC39A7, SLC3A2, SLC43A1, SLC43A2, SLC43A3, SLC44A1, SLC44A2, SLC44A4, SLC45A2, SLC46A1, SLC49A4, SLC4A11, SLC4A1AP, SLC4A2, SLC4A8, SLC52A2, SLC52A3, SLC5A1, SLC5A6, SLC67A1, SLC6A14, SLC6A6, SLC6A8, SLC6A9, SLC7A1, SLC7A11, SLC7A2, SLC7A3, SLC7A4, SLC7A5, SLC7A6, SLC8A1, SLC9A1, SLC9A6, SLCO3A1, SLCO4C1, SLFN12, SLFN13, SLFN5, SLIRP, SLIT1, SLIT2, SLIT3, SLITRK6, SLK, SMAD3, SMAD5, SMAGP, SMAP
- SMAP1, SMARCA1, SMARCA2, SMARCA4, SMARCA5, SMARCAD1, SMARCB1, SMARCC1, SMARCC2, SMARCD1, SMARCD2, SMARCD3, SMARCE1, SMC1A, SMC2, SMC3, SMC4, SMCHD1, SMG1, SMG8, SMG9, SMIM10, SMIM2, SMIM5, SMN1, SMOC1, SMPD4, SMPDL3B, SMS, SMU1, SMYD5, SNAP23, SNAP25, SNAP29, SNAPIN, SNCA, SND1, SNED1, SNF8, SNRNP200, SNRNP40, SNRNP70, SNRPA, SNRPA1, SNRPB, SNRPB2, SNRPC, SNRPD1, SNRPD2, SNRPD3
- SNRPE, SNRPF, SNRPG, SNTB1, SNTB2, SNU13, SNUPN, SNW1, SNX1, SNX12, SNX17, SNX18, SNX2, SNX24, SNX27, SNX3, SNX33, SNX4, SNX5, SNX6, SNX8, SNX9, SOAT1, SOD2, SOD3, SON, SORBS1, SORD, SORL1, SORT1, SOSTDC1, SOX6, SPA17, SPAG9, SPANXC, SPARC, SPAST, SPATS2L, SPC24, SPC25, SPCS1, SPCS2, SPCS3, SPEF2, SPG21, SPIN3, SPINT1, SPINT2, SPMIP10, SPN
- SPNS1, SPO11, SPOCK1, SPOCK2, SPON1, SPON2, SPP1, SPP2, SPPL2A, SPR, SPRED1, SPRY2, SPRY4, SPRYD4, SPRYD7, SPTA1, SPTAN1, SPTB, SPTBN1, SPTBN2, SPTBN4, SPTLC1, SPTLC2, SQOR, SQSTM1, SRA1, SRC, SREK1, SRGAP2, SRGN, SRI, SRM, SRP14, SRP19, SRP54, SRP68, SRP72, SRP9, SRPRA, SRPRB, SRPX, SRPX2, SRR, SRRM1, SRRM2, SRRM5, SRRT, SRSF1, SRSF10, SRSF11
- SRSF2, SRSF3, SRSF4, SRSF5, SRSF7, SRSF9, SRXN1, SSB, SSBP1, SSC5D, SSH2, SSR1, SSR3, SSR4, SSRP1, ST13, ST14, ST3GAL1, ST3GAL4, ST6GAL1, STAC3, STAMBP, STAMBPL1, STARD10, STARD3, STARD3NL, STAT1, STAT2, STAT3, STAT5A, STAT5B, STAU1, STC1, STC2, STEAP2, STEAP3, STEAP4, STIM1, STING1, STIP1, STK10, STK24, STK25, STK26, STK3, STK38, STK38L, STK39, STK40, STMN1
- STMN2, STOM, STOML2, STRAP, STRIP2, STT3A, STT3B, STUB1, STX10, STX12, STX16, STX2, STX3, STX4, STX5, STX6, STX7, STX8, STXBP1, STXBP2, STXBP3, STXBP6, SUB1, SUCLG1, SUCLG2, SUDS3, SUGT1, SULF1, SULF2, SULT1A1, SULT1A4, SULT1B1, SULT1C2, SULT1E1, SULT2B1, SUMF2, SUMO1, SUMO2, SUMO3, SUPT16H, SUPT4H1, SUPT5H, SURF1, SURF4, SUSD1, SUSD2, SUSD3, SV2A, SVEP1, SVIL
- SVIP, SWAP70, SYAP1, SYF2, SYK, SYMPK, SYNCRIP, SYNE2, SYNGR1, SYNGR2, SYNJ2BP, SYP, SYPL1, SYS1, SYT1, SYT7, SYTL5, TACO1, TACSTD2, TAF10, TAF15, TAF1C, TAF9B, TAGLN, TAGLN3, TALDO1, TAMM41, TANC1, TANK, TAOK1, TAOK3, TAP1, TAP2, TAPBP, TARDBP, TARS1, TAS1R1, TASOR2, TATDN1, TAX1BP1, TAX1BP3, TBATA, TBC1D10A, TBC1D10B, TBC1D10C, TBC1D2, TBC1D24, TBC1D4, TBC1D9B, TBCA
- TBCB, TBCC, TBCD, TBCE, TBK1, TBL1XR1, TBL2, TBL3, TBPL1, TBRG4, TBX6, TBXAS1, TCAF1, TCEA1, TCIRG1, TCOF1, TCP1, TECR, TECTA, TELO2, TENM1, TENM2, TENM3, TENM4, TEP1, TERF2IP, TES, TESC, TEX10, TFAM, TFAP4, TFB2M, TFCP2, TFEB, TFG, TFPI, TFPI2, TFRC, TGFA, TGFB1I1, TGFB2, TGFB3, TGFBI, TGFBR1, TGFBR3, TGFBRAP1, TGM2, TGM3, TGM5, TGM6
- TGOLN2, THADA, THBD, THBS1, THBS2, THBS3, THBS4, THEM6, THEMIS, THG1L, THNSL2, THOC1, THOC2, THOC5, THOC7, THOP1, THRAP3, THSD4, THUMPD3, THY1, THYN1, TIAL1, TIFA, TIGAR, TIMM13, TIMM23, TIMM44, TIMM8A, TIMM8B, TIMM9, TIMP1, TIMP2, TIMP3, TINAGL1, TIPRL, TJP1, TJP2, TJP3, TK1, TKFC, TKT, TLE3, TLE4, TLN1, TLN2, TLNRD1, TLR2, TLR3, TM4SF1, TM4SF20
- TM7SF3, TM9SF2, TM9SF3, TM9SF4, TMA16, TMBIM1, TMC4, TMC5, TMC6, TMC7, TMC8, TMCO1, TMED1, TMED10, TMED2, TMED3, TMED4, TMED5, TMED9, TMEM100, TMEM106B, TMEM109, TMEM11, TMEM119, TMEM120A, TMEM126A, TMEM127, TMEM138, TMEM147, TMEM14C, TMEM163, TMEM165, TMEM167A, TMEM168, TMEM179B, TMEM184A, TMEM192, TMEM200A, TMEM205, TMEM209, TMEM214, TMEM222, TMEM230, TMEM237, TMEM238, TMEM243, TMEM245, TMEM256, TMEM258, TMEM30A
- TMEM30B, TMEM33, TMEM38A, TMEM41B, TMEM43, TMEM47, TMEM50A, TMEM50B, TMEM51, TMEM54, TMEM59, TMEM63A, TMEM63B, TMEM65, TMEM68, TMEM70, TMEM87A, TMEM9, TMEM97, TMEM9B, TMF1, TMIGD2, TMOD3, TMPO, TMPRSS4, TMPRSS7, TMSB10, TMT1A, TMT1B, TMUB1, TMX1, TMX2, TMX3, TNC, TNFAIP2, TNFAIP6, TNFAIP8, TNFAIP8L1, TNFRSF10A, TNFRSF10B, TNFRSF10D, TNFRSF11B, TNFRSF12A, TNFRSF17, TNFRSF1A, TNFRSF21, TNFRSF6B, TNFSF10, TNIK, TNIP1
- TNKS1BP1, TNNC1, TNNT3, TNPO1, TNPO2, TNPO3, TNXB, TOE1, TOGARAM2, TOLLIP, TOM1, TOM1L1, TOM1L2, TOMM20, TOMM22, TOMM34, TOMM40, TOMM6, TOMM7, TOMM70, TOP1, TOP1MT, TOP2A, TOP2B, TOP3A, TOR1A, TOR1AIP1, TOR1AIP2, TOR1B, TOR2A, TOR3A, TOR4A, TP53I3, TP53RK, TPBG, TPCN1, TPD52, TPD52L1, TPD52L2, TPH2, TPI1, TPK1, TPM1, TPM2, TPM3, TPM4, TPMT, TPP1, TPP2, TPPP
- TPPP3, TPR, TPRA1, TPRN, TPST1, TPT1, TRA2A, TRA2B, TRABD, TRABD2A, TRADD, TRAF2, TRAF7, TRAM1, TRAP1, TRAPPC1, TRAPPC11, TRAPPC2, TRAPPC2L, TRAPPC3, TRAPPC4, TRAPPC5, TRAPPC6B, TRAPPC8, TRAT1, TRHDE, TRIB1, TRIM14, TRIM16, TRIM21, TRIM22, TRIM23, TRIM25, TRIM28, TRIM3, TRIM32, TRIM33, TRIM47, TRIM56, TRIM72, TRIM75, TRIO, TRIOBP, TRIP10, TRIP13, TRIP6, TRMT1, TRMT112, TRMT1L, TRMT6
- TRMT61A, TROAP, TRPM4, TRPT1, TRPV2, TRPV4, TRRAP, TSBP1, TSC22D1, TSFM, TSG101, TSGA10, TSKU, TSN, TSNAX, TSNAXIP1, TSPAN1, TSPAN10, TSPAN11, TSPAN13, TSPAN14, TSPAN15, TSPAN3, TSPAN32, TSPAN33, TSPAN4, TSPAN5, TSPAN6, TSPAN7, TSPAN8, TSPAN9, TSPO, TSPY10, TSPYL5, TSR1, TST, TSTD1, TTC1, TTC27, TTC29, TTC33, TTC38, TTC41P, TTC5, TTC7A, TTC7B, TTC9, TTC9C, TTI1, TTK
- TTL, TTLL12, TTLL4, TTN, TTYH1, TTYH2, TTYH3, TUBA1A, TUBA1B, TUBA1C, TUBA4A, TUBAL3, TUBB, TUBB2A, TUBB2B, TUBB3, TUBB4A, TUBB4B, TUBB6, TUBB8, TUBG1, TUBGCP2, TUBGCP3, TUFM, TUSC2, TUT4, TWF1, TWF2, TXLNA, TXN, TXNDC12, TXNDC17, TXNDC5, TXNIP, TXNL1, TXNL4B, TXNRD1, TYK2, TYMP, TYMS, TYRO3, TYROBP, TYRP1, U2AF1L4, U2AF2, UACA, UAP1, UAP1L1, UBA1, UBA2
- UBA3, UBA5, UBA52, UBA6, UBA7, UBAC1, UBAC2, UBAP2, UBASH3A, UBASH3B, UBB, UBC, UBE2A, UBE2C, UBE2D1, UBE2D3, UBE2G1, UBE2G2, UBE2H, UBE2K, UBE2L3, UBE2L6, UBE2M, UBE2N, UBE2O, UBE2S, UBE2T, UBE2V2, UBE2Z, UBE3A, UBE3C, UBE4A, UBE4B, UBL3, UBL4A, UBL5, UBL7, UBQLN1, UBQLN2, UBR1, UBR2, UBR4, UBR5, UBTD1, UBTD2, UBTF, UBTFL1, UBXN1, UBXN4, UBXN6
- UBXN7, UCHL1, UCHL3, UCHL5, UCK2, UEVLD, UFC1, UFD1, UFL1, UFM1, UGCG, UGDH, UGGT1, UGP2, UGT1A6, UHRF1, ULBP1, ULBP2, ULBP3, ULK3, UMPS, UNC119B, UNC13D, UNC45A, UNC5A, UNC5CL, UNC80, UNC93B1, UPF1, UPF2, UPK1B, UPK3BL1, UPP1, UQCC1, UQCR10, UQCR11, UQCRB, UQCRC1, UQCRC2, UQCRFS1, UQCRFS1P1, UQCRH, UQCRQ, URB1, URB2, UROC1, UROD, USH1C, USO1, USP10
- USP14, USP15, USP19, USP24, USP34, USP39, USP5, USP6NL, USP7, USP8, USP9X, UTP15, UTP18, UTP20, UTP23, UTP3, UTP4, UTRN, UTS2B, UVRAG, UXS1, UXT, VAC14, VAMP2, VAMP3, VAMP4, VAMP5, VAMP7, VAMP8, VAPA, VAPB, VARS1, VASH1, VASN, VASP, VAT1, VAV1, VAV2, VBP1, VCAM1, VCAN, VCL, VCP, VDAC1, VDAC2, VDAC3, VGF, VIL1, VILL, VIM
- VIT, VKORC1, VKORC1L1, VMA21, VPS11, VPS13A, VPS13C, VPS16, VPS18, VPS25, VPS26A, VPS26B, VPS28, VPS29, VPS33A, VPS35, VPS35L, VPS36, VPS37B, VPS37C, VPS37D, VPS41, VPS45, VPS4A, VPS4B, VPS50, VPS51, VPS52, VPS53, VPS9D1, VRK1, VSNL1, VTA1, VTI1A, VTI1B, VTN, VWA1, VWA2, VWF, WARS1, WASF2, WASHC5, WASL, WBP1L, WBP2, WDFY1, WDFY3, WDHD1, WDR1, WDR11
- WDR12, WDR18, WDR20, WDR26, WDR36, WDR4, WDR43, WDR45, WDR45B, WDR48, WDR6, WDR7, WDR74, WDR75, WDR77, WDR81, WDR91, WEE1, WFDC1, WFS1, WLS, WNT1, WNT16, WNT5A, WNT5B, WNT6, WRAP73, WTAP, WWP1, WWP2, XAB2, XAGE1B, XDH, XIRP2, XPNPEP1, XPNPEP3, XPO1, XPO4, XPO5, XPO6, XPO7, XPOT, XPR1, XRCC5, XRCC6, XRN2, XYLB, YARS1, YARS2, YBX1
- YBX2, YBX3, YES1, YIF1A, YIF1B, YIPF3, YIPF4, YIPF5, YIPF6, YKT6, YOD1, YPEL5, YRDC, YTHDC2, YTHDF1, YTHDF2, YWHAB, YWHAE, YWHAG, YWHAH, YWHAQ, YWHAZ, ZAP70, ZBED6, ZBTB8OS, ZC3H15, ZC3H18, ZC3HAV1, ZCCHC3, ZCCHC8, ZDBF2, ZDHHC20, ZDHHC23, ZDHHC5, ZDHHC9, ZFAND1, ZFAND4, ZFP36L1, ZFR, ZFYVE16, ZGRF1, ZMPSTE24, ZMYM6, ZNF185, ZNF19, ZNF207, ZNF214, ZNF225, ZNF326, ZNF407
- ZNF480, ZNF512, ZNF622, ZNF625, ZNF687, ZNRF2, ZPR1, ZRANB1, ZRANB3, ZSCAN26, ZW10, ZWILCH, ZYX, ZZEF1